# a 2,3-bis-O-phytanyl-sn-glycero-phospholipid:S-adenosyl-L-methionine,acceptor oxidoreductase (cyclyzing)
KEGG reaction R13130

Equation:
2 2,3-Bis-(O-phytanyl)-sn-glycero-phospholipid + 4 S-Adenosyl-L-methionine + 2 Reduced acceptor <=> Glycerol dibiphytanyl glycerol tetraether phospholipid + 4 L-Methionine + 4 5'-Deoxyadenosine + 2 Acceptor

Compounds:
* S-Adenosyl-L-methionine (C00019, C15H22N6O5S)
* Acceptor (C00028)
* Reduced acceptor (C00030)
* L-Methionine (C00073, C5H11NO2S)
* 5'-Deoxyadenosine (C05198, C10H13N5O3)
* 2,3-Bis-(O-phytanyl)-sn-glycero-phospholipid (C22634)
* Glycerol dibiphytanyl glycerol tetraether phospholipid (C22636, C86H172O12P2R2)

Enzymes:
* tetraether lipid synthase (EC 1.21.98.5)

Cross-references:
* RHEA: 74538
